Causal activity model. Organism: Homo sapiens, Escherichia coli K-12.

1. nuclear receptor activity, enabled by AHR [direct assay: PMID 28602820]
   input: IL10RA [PMID 29454749]
   occurs in: nucleus (part of intestinal epithelial cell) [PMID 28602820]
   part of: cellular response to molecule of bacterial origin (part of negative regulation of inflammatory response) [PMID 29454749]
   small-molecule activator (+): 1H-indole
   directly positively regulates (+) step 2 (ARNT DNA-binding transcription factor activity) [direct assay: PMID 28602820]
   indirectly positively regulates (+) step 3 (IL10RA interleukin-10 receptor activity) [curator inference: PMID 29454749]
2. DNA-binding transcription factor activity, enabled by ARNT [direct assay: PMID 29454749]
   input: IL10RA [PMID 29454749]
   occurs in: nucleus (part of intestinal epithelial cell) [PMID 28602820]
   part of: negative regulation of inflammatory response [PMID 29454749]
   indirectly positively regulates (+) step 3 (IL10RA interleukin-10 receptor activity) [direct assay: PMID 29454749]
3. interleukin-10 receptor activity, enabled by IL10RA [direct assay: PMID 24367025]
   occurs in: apical plasma membrane (part of intestinal epithelial cell) [PMID 22087322]
   part of: interleukin-10-mediated signaling pathway (part of negative regulation of inflammatory response (part of intestinal epithelial structure maintenance)) [PMID 24367025]
4. tryptophanase activity, enabled by TnaA [direct assay: PMID 29454749]
   L-tryptophan zwitterion => 1H-indole [PMID 29454749]
   part of: indole metabolic process [PMID 29454749]

Gene products: AHR, ARNT, IL10RA, TnaA

Model: Gut Microbiota tryptophan metabolism: Regulation of intestinal epithelial cell homesotasis by Indole-AhR (Human-E.coli)